MNXR187284: cysteinylglycine-S-conjugate dipeptidase

Reaction: glycine (MNXM29) + S-(4-oxo-2-methylpentan-2-yl)-L-cysteine (MNXM818950) = S-(4-oxo-2-methylpentan-2-yl)-L-cysteinylglycine (MNXM818955) + H2O (WATER)
Mass and charge balanced.
EC numbers: 3.4.13.23 (cysteinylglycine-S-conjugate dipeptidase)

The same reaction in each source database:
- MetaCyc RXN-19565: S-(4-oxo-2-methylpentan-2-yl)-L-cysteinylglycine + H2O => S-(4-oxo-2-methylpentan-2-yl)-L-cysteine + glycine
- ModelSEED rxn47137: H2O + 4-methyl-4-sulfanylpentan-2-one-[CysGly] conjugate = Glycine + 4-methyl-4-sulfanylpentan-2-one-[Cys] conjugate
